Reaction: NAD+ + L-Sorbose <-> NADH + H+ + 5-Dehydro-D-fructose (SABIO-RK)

Ovis aries: L-iditol 2-dehydrogenase (EC 1.1.1.14), SORD (P07846). Source: Substrate specificity of sheep liver sorbitol dehydrogenase (PMID 9461546).
  NAD+ + L-Sorbose => NADH + H+ + 5-Dehydro-D-fructose; tissue liver; pH 9.9, 23.5 °C; concentration(NAD+) 0.001 M, kcat 0.83 s^-1, concentration(L-Sorbose) 0.06 to 1.5 M, Km(L-Sorbose) 0.24 M